Organism: Homo sapiens
Source: UniProt family, family

Members (3):
1. CEBPZ, NOC3L, NOC4L

Category: CBF/MAK21